2'-deoxyribonucleoside triphosphate:oxydized-thioredoxin 2'-oxidoreductase
KEGG reaction R04315

[Equation]
Deoxynucleoside triphosphate + Thioredoxin disulfide + H2O <=> Ribonucleoside triphosphate + Thioredoxin

[Compounds]
- H2O (C00001, H2O)
- Thioredoxin (C00342, C10H14N4O4S2R4)
- Thioredoxin disulfide (C00343, C10H12N4O4S2R4)
- Deoxynucleoside triphosphate (C00677, C5H12O12P3R)
- Ribonucleoside triphosphate (C03802, C5H12O13P3R)

[Substrate-product pairs]
- Thioredoxin / Thioredoxin disulfide (RC00013)
- Deoxynucleoside triphosphate / Ribonucleoside triphosphate (RC00613)

[Enzymes]
- ribonucleoside-triphosphate reductase (thioredoxin) (EC 1.17.4.2)

[Orthologs]
- ribonucleoside-triphosphate reductase (thioredoxin) (rtpR, K00527)

[Comment]
- general reaction (see R02014, R02020, R02022 and R02023)

[Cross-references]
- RHEA: 12704
